5',5'''-P-1,P-4-tetraphosphate phosphorylase 2 (APA2, YDR530C, UniProt P22108); also called ATP adenylyltransferase, Ap4A phosphorylase II, AP,A phosphorylase, Diadenosine 5',5'''-P1,P4-tetraphosphate phosphorylase, AP-4-A phosphorylase

Organism: Saccharomyces cerevisiae S288C
EC: 2.7.7.53, 2.7.7.5
General function: Involved in ATP adenylyltransferase activity
Specific function: Sustains the catabolism of Np-4-N' nucleotides, rather than their synthesis

Reactions
Adenosine triphosphate + hydron + ADP => P1,P4-Bis(5'-adenosyl) tetraphosphate + phosphate

Pathways
Purine metabolism (ec00230)

Metabolites
Adenosine monophosphate; Adenosine triphosphate; P1,P4-Bis(5'-adenosyl) tetraphosphate; Guanosine monophosphate; GTP; P(1),P(4)-bis(5'-adenosyl) tetraphosphate; hydron; phosphate; ADP

Gene Ontology
Function: binding; nucleoside binding; purine nucleoside binding; adenyl nucleotide binding; adenyl ribonucleotide binding; ATP binding; nucleotidyltransferase activity; adenylyltransferase activity; ATP adenylyltransferase activity; catalytic activity; transferase activity; transferase activity, transferring phosphorus-containing groups

References
PMID 2174863, PMID 9169867, PMID 14562106